A compound

Properties:
- Formula: C10H20O7P2
- Exact mass: 314.0684
- Mol weight: 314.21

Reactions:
- 2 Dimethylallyl diphosphate <=> Diphosphate + this compound (R08948, EC 2.5.1.67)

Pathways:
- alpha-Linolenic acid metabolism (map00592)
- Biosynthesis of secondary metabolites (map01110)

Classification:
- Lipids > PR  Prenol lipids > PR01 Isoprenoids > PR0102 C10 isoprenoids (monoterpenes) > PR010206 Cyclopropane and cyclobutane monoterpenoids

Name of this compound: Chrysanthemyl diphosphate
KEGG compound C18051

Cross-references:
- PubChem: 96024271
- ChEBI: 50273
- LIPIDMAPS: LMPR0102060019
- NIKKAJI: J1.608.222H
